ZDB-PUB-170618-19 wls Drer
GO-CAM causal activity model. Organism: Danio rerio.

Activities:
1. activity of wls [mutant phenotype: PMID 28619821]
   is causally upstream of or within habenula development [mutant phenotype: PMID 28619821]

Gene products: wls